MNXR195123: leucyl aminopeptidase

Reaction: Met-Leu-Gly + H2O = Leu-Gly + L-methionine
Mass and charge balanced.
EC numbers: 3.4.11.1 (leucyl aminopeptidase)

The same reaction in each source database:
- SABIO-RK 15735: H2O + Met-Leu-Gly = L-Methionine + L-Leucylglycine
